Protein ubiquitination in Talaromyces marneffei (strain ATCC 18224 / CBS 334.59 / QM 7333) (Penicillium marneffei)

Class: Protein modification

Member: Probable E3 ubiquitin ligase complex SCF subunit sconB, gene sconB, UniProt B6Q4Z5
  Function: Component of the SCF(sconB) E3 ubiquitin ligase complex involved in the regulation of sulfur metabolite repression, probably by mediating the inactivation or degradation of the metR transcription factor.
Member: E3 ubiquitin ligase complex SCF subunit sconC, gene sconC, UniProt B6QGB9
  Function: Essential component of the SCF (SKP1-CUL1-F-box protein) E3 ubiquitin ligase complexes, which mediate the ubiquitination and subsequent proteasomal degradation of target proteins. Controls sulfur metabolite repression, probably by mediating the inactivation or degradation of the metR transcription factor (By similarity).
